PCNX4 (chromosome 14 open reading frame 135)
Signalling relations curated in SPIKE. Organism: Homo sapiens.

Interacts with: FBP1 (IP) [PMID 16189514]; DISC1 (Y2H) [PMID 17145710]; CEP63 (Y2H) [PMID 17145710]